MNXR178361: RXN-9928.c

Reaction: a quinone + 2 e(-) = Reduced-Quinones
Not balanced or not checked.
Compounds:
- a quinone (MNXM2499; metacycM:Quinones), C6O2*4, charge 0, SMILES [*]C1=C([*])C(=O)C([*])=C([*])C1=O
- e(-) (MNXM861; chebi:10545)
- Reduced-Quinones (MNXM681097; seedM:cpd28074), C6H2O2*4, charge 0, SMILES [*]C1=C([*])C(O)=C([*])C([*])=C1O

The same reaction in each source database:
- ModelSEED rxn28535 (RXN-9928.c): 2 H+ + 2 e- + Quinones = Reduced-Quinones
